Pathway figure: Prospects for clinical cancer metabolomics using stable isotope tracers
Paper: Prospects for clinical cancer metabolomics using stable isotope tracers. Andrew N. Lane, et al. Exp Mol Pathol. ;86(3):165-173. PMC2685876, F1

Caption: Carbon flow from [U-13C]-glucose through glycolysis, Krebs cycle, PPP, pyruvate carboxylation, malate/Asp shuttle, and synthesis of GSH and pyrimidine nucleotides. Solid oval represents the plasma membrane and the dashed oval represents the mitochondrial space. Double-headed arrows: exchange or reversible processes.Glc = glucose, G6P = glucose-6-phosphate, Rib = nucleotide ribose, DHAP, GAP = dihydroxyacetone phosphate and glyceraldehyde-3-phosphate, PEP = phosphoenolpyruvate, Pyr=pyruvate, Lac = lactate, Cit=citrate, 2=OG = 2-oxoglutarate, Mal=malate, OAA = oxalacetate, U = uracil base.Critical enzymes are shown in cyan. HK= hexokinase (entry to glycolysis), G6PDH = glucose-6-phosphate dehydrogenase (entry to the oxidative branch of the pentose phosphate pathway), TK, TA transketolase and transaldolase (non –oxidative pentose phosphate pathway), PK = pyruvate kinase, PDH = pyruvate dehydrogenase, PC = pyruvate carboxylase, AAT = aspartate amino transferase, MDH= malate dehydrogenase, ME = malic enzyme. Glutaminolysis is the pathway from Gln to pyruvate via ME, leading to unlabeled malate, Asp, Ala and lactate.
